A compound

[Properties]
- Formula: C6H13O9P
- Exact mass: 260.0297
- Mol weight: 260.14

[Reactions]
- D-Allose 6-phosphate <=> this compound (R09030, EC 5.3.1.6)
- this compound <=> D-Fructose 6-phosphate (R09031, EC 5.1.3.-)

[Pathways]
- Fructose and mannose metabolism (map00051)
- Metabolic pathways (map01100)
- Microbial metabolism in diverse environments (map01120)

This compound is D-Allulose 6-phosphate.
KEGG compound C18096

[Cross-references]
- PubChem: 96024313
- NIKKAJI: J2.640.215H
